cis-hexadec-7-enol (cpd16628) in ModelSEED biochemistry

Formed in:
- NADH + cis-hexadec-7-enal <=> NAD + cis-hexadec-7-enol (rxn12353)
Consumed in:
- 0.052 Hexadecanol + 0.475 cis-hexadec-7-enol + 0.473 cis-octadec-9-enol <=> generic acyl alcohol for wax esters (rxn12350)